Pathway figure: Linking metabolism and epigenetic regulation in development of hepatocellular carcinoma
Paper: Linking metabolism and epigenetic regulation in development of hepatocellular carcinoma. William Matthew Puszyk, et al. Lab Invest. ;93(9):983-990. PMC4028619, F1
Possible Homo sapiens genes, matched automatically to the figure's text: GNMT, HLA-DRB1, BHMT

Caption: SAM biosynthesis is catalyzed by methionine adenosyltransferase MAT1A in the liver. SAM donates methyl groups to methyltransferases and also Glycine N-methyltransferase for methylation of Glycine to become S-adenosyl homocysteine, which is hydrolyzed to form Hcy. Hcy is then re-methylated to form methionine by one of two enzymes, methionine synthase (MS), the canonical enzyme found in all cells, or betaine-homocysteine-methyltransferase BHMT which is found mainly in the liver and kidney. Low abundance of SAM can lead to a lack of methyl reactions in the liver, oxidative stress (via deregulation of the transulfuration pathway) and arrest of DNA synthesis (via the folate metabolic pathway). Maintenance of the SAM: Hcy ratio and the labile methyl pool are essential to liver function.
